Reaction: Dodecaprenyldiphosphate + 8 diphosphate = (2Z,6E,10E)-geranylgeranyl diphosphate + 8 isopentenyl diphosphate
Not balanced or not checked.
Compounds:
- Dodecaprenyldiphosphate (MNXM1092823; biggM:ddcpdp)
- diphosphate (MNXM11; chebi:33019), HO7P2, charge -3, SMILES [H]OP(=O)([O-])OP(=O)([O-])[O-]
- (2Z,6E,10E)-geranylgeranyl diphosphate (MNXM1102546; chebi:62639), C20H33O7P2, charge -3, SMILES CC(C)=CCC/C(C)=C/CC/C(C)=C/CC/C(C)=C\COP(=O)([O-])OP(=O)([O-])[O-]
- isopentenyl diphosphate (MNXM83; chebi:128769), C5H9O7P2, charge -3, SMILES C=C(C)CCOP(=O)([O-])OP(=O)([O-])[O-]

The same reaction in each source database:
- BiGG: 8 Diphosphate + Dodecaprenyldiphosphate = 8 Isopentenyl diphosphate + Trans,trans,cis-Geranylgeranyl diphosphate

Names: Dodecaprenyl-diphosphatesynthase

Source identifiers: BiGG DDPDPS
MetaNetX MNXR155702
